Reactions and enzymes of one metabolic pathway
- methanogen homoaconitase (EC 4.2.1.114); homoaconitate hydratase (EC 4.2.1.36) [Saccharomyces cerevisiae S288C LYS4]: (1R,2S)-1-hydroxybutane-1,2,4-tricarboxylate = (Z)-but-1-ene-1,2,4-tricarboxylate + H2O
   note: second step of two-step reaction (see R09720, R03444+R04371); Requires a |FRAME: CPD-7| for activity. In contrast to EC 4.2.1.36, |FRAME: ENZRXN-7008|, this enzyme can catalyze both the dehydration of |FRAME: HOMO-CIT| to form |FRAME: HOMO-CIS-ACONITATE| and the subsequent hydration reaction that forms |FRAME: HOMO-I-CIT|. In addition to |FRAME: HOMO-CIS-ACONITATE|, the enzyme can also catalyze the hydration of the physiological substrates |FRAME: CPD-152| and |FRAME: CPD-301| as well as the non-physiological substrate |FRAME: CPD-10749|. |FRAME: CIS-ACONITATE|, |FRAME: THREO-DS-ISO-CITRATE| and |FRAME: CPD-10745| cannot act as substrates, and |FRAME: CPD-150| and |FRAME: CPD-149| act as inhibitors of the enzyme |CITS: [18765671]|.; natural substrates
   ids: KEGG R04371; MetaCyc HOMOACONITATE-HYDRATASE-RXN; SABIO-RK 4067; BRENDA BR416
- isocitrate-homoisocitrate dehydrogenase (EC 1.1.1.286); isocitrate dehydrogenase (NADP+) (EC 1.1.1.42) [Homo sapiens IDH1, IDH2; Mus musculus Idh1, Idh2; Saccharomyces cerevisiae S288C IDP2, IDP3, IDP1; Escherichia coli K-12 icd; Arabidopsis thaliana CICDH, At5g14590, ICDH; Bacillus subtilis subsp. subtilis str. 168 icd]; homoisocitrate dehydrogenase (EC 1.1.1.87) [Saccharomyces cerevisiae S288C LYS12]: (1R,2S)-1-hydroxybutane-1,2,4-tricarboxylate + NAD+ = 2-oxoadipate + CO2 + NADH + H+
   note: two-step reaction (see R04862+R01936), reversible; natural substrates
   ids: KEGG R01934; MetaCyc RXN-7970; SABIO-RK 1988; BRENDA BR48021
- homocitrate synthase (EC 2.3.3.14) [Saccharomyces cerevisiae S288C LYS20, LYS21]: acetyl-CoA + H2O + 2-oxoglutarate = (2R)-2-hydroxybutane-1,2,4-tricarboxylate + CoA
   note: natural substrates
   ids: KEGG R00271; MetaCyc HOMOCITRATE-SYNTHASE-RXN; SABIO-RK 532; BRENDA BR44122,BS321812
-  (EC 2.3.3): 2-Oxoadipate + Acetyl-CoA + H2O <=> (R)-(Homo)2-citrate + CoA
   note: natural substrates
   ids: KEGG R08331; MetaCyc R211-RXN
-  (EC 2.3.3): 2-Oxopimelate + Acetyl-CoA + H2O <=> (R)-(Homo)3-citrate + CoA
   note: natural substrates
   ids: KEGG R08332; MetaCyc R215-RXN
-  (EC 4.2.1); methanogen homoaconitase (EC 4.2.1.114); homoaconitate hydratase (EC 4.2.1.36) [Saccharomyces cerevisiae S288C LYS4]; no enzyme assigned: (R)-2-hydroxybutane-1,2,4-tricarboxylate = (Z)-but-1-ene-1,2,4-tricarboxylate + H2O
   note: first step of two-step reaction (see R09720, R03444+R04371); natural substrates
   ids: KEGG R03444; MetaCyc RXN3O-1983; SABIO-RK 3238; BRENDA BR49014,BS1972
- methanogen homoaconitase (EC 4.2.1.114); no enzyme assigned: dihomocitrate = cis-(homo)2aconitate + H2O
   note: Requires a |FRAME: CPD-7| for activity. In contrast to EC 4.2.1.36, |FRAME: ENZRXN-7008|, this enzyme can catalyze both the dehydration of |FRAME: HOMO-CIT| to form |FRAME: HOMO-CIS-ACONITATE| and the subsequent hydration reaction that forms |FRAME: HOMO-I-CIT|. In addition to |FRAME: HOMO-CIS-ACONITATE|, the enzyme can also catalyze the hydration of the physiological substrates |FRAME: CPD-152| and |FRAME: CPD-301| as well as the non-physiological substrate |FRAME: CPD-10749|. |FRAME: CIS-ACONITATE|, |FRAME: THREO-DS-ISO-CITRATE| and |FRAME: CPD-10745| cannot act as substrates, and |FRAME: CPD-150| and |FRAME: CPD-149| act as inhibitors of the enzyme |CITS: [18765671]|.; natural substrates
   ids: MetaCyc R212-RXN; BRENDA BS423311
- methanogen homoaconitase (EC 4.2.1.114); no enzyme assigned: trihomocitrate = cis-(homo)3aconitate + H2O
   note: Requires a |FRAME: CPD-7| for activity. In contrast to EC 4.2.1.36, |FRAME: ENZRXN-7008|, this enzyme can catalyze both the dehydration of |FRAME: HOMO-CIT| to form |FRAME: HOMO-CIS-ACONITATE| and the subsequent hydration reaction that forms |FRAME: HOMO-I-CIT|. In addition to |FRAME: HOMO-CIS-ACONITATE|, the enzyme can also catalyze the hydration of the physiological substrates |FRAME: CPD-152| and |FRAME: CPD-301| as well as the non-physiological substrate |FRAME: CPD-10749|. |FRAME: CIS-ACONITATE|, |FRAME: THREO-DS-ISO-CITRATE| and |FRAME: CPD-10745| cannot act as substrates, and |FRAME: CPD-150| and |FRAME: CPD-149| act as inhibitors of the enzyme |CITS: [18765671]|.; natural substrates
   ids: MetaCyc R216-RXN; BRENDA BS424131
-  (EC 1.1.1): (-)-threo-Iso(homo)2-citrate + NAD+ <=> 2-Oxopimelate + CO2 + NADH + H+
   note: natural substrates
   ids: KEGG R08214; MetaCyc R214-RXN
-  (EC 1.1.1): (-)-threo-Iso(homo)3-citrate + NAD+ <=> 2-Oxosuberate + CO2 + NADH + H+
   note: natural substrates
   ids: KEGG R08215; MetaCyc R218-RXN
- no enzyme assigned: 7-Mercaptoheptanoic acid + L-Threonine + ATP <=> 7-Mercaptoheptanoylthreonine + ADP + Orthophosphate
   note: enzyme not yet characterized; natural substrates
   ids: KEGG R08323; MetaCyc R226-RXN
- no enzyme assigned: 7-oxoheptanoate + hydrogen sulfide + reduced two electron carrier = 7-mercaptoheptanoate + H2O + oxidized electron carrier
   note: natural substrates, generic
   ids: MetaCyc R225-RXN
- no enzyme assigned; methanogen homoaconitase (EC 4.2.1.114): cis-(homo)2aconitate + H2O = (-)-threo-iso(homo)2citrate
   note: Requires a |FRAME: CPD-7| for activity. In contrast to EC 4.2.1.36, |FRAME: ENZRXN-7008|, this enzyme can catalyze both the dehydration of |FRAME: HOMO-CIT| to form |FRAME: HOMO-CIS-ACONITATE| and the subsequent hydration reaction that forms |FRAME: HOMO-I-CIT|. In addition to |FRAME: HOMO-CIS-ACONITATE|, the enzyme can also catalyze the hydration of the physiological substrates |FRAME: CPD-152| and |FRAME: CPD-301| as well as the non-physiological substrate |FRAME: CPD-10749|. |FRAME: CIS-ACONITATE|, |FRAME: THREO-DS-ISO-CITRATE| and |FRAME: CPD-10745| cannot act as substrates, and |FRAME: CPD-150| and |FRAME: CPD-149| act as inhibitors of the enzyme |CITS: [18765671]|.; natural substrates
   ids: MetaCyc R213-RXN; BRENDA BS421927
- methanogen homoaconitase (EC 4.2.1.114); no enzyme assigned: cis-(homo)3aconitate + H2O = (-)-threo-iso(homo)3citrate
   note: Requires a |FRAME: CPD-7| for activity. In contrast to EC 4.2.1.36, |FRAME: ENZRXN-7008|, this enzyme can catalyze both the dehydration of |FRAME: HOMO-CIT| to form |FRAME: HOMO-CIS-ACONITATE| and the subsequent hydration reaction that forms |FRAME: HOMO-I-CIT|. In addition to |FRAME: HOMO-CIS-ACONITATE|, the enzyme can also catalyze the hydration of the physiological substrates |FRAME: CPD-152| and |FRAME: CPD-301| as well as the non-physiological substrate |FRAME: CPD-10749|. |FRAME: CIS-ACONITATE|, |FRAME: THREO-DS-ISO-CITRATE| and |FRAME: CPD-10745| cannot act as substrates, and |FRAME: CPD-150| and |FRAME: CPD-149| act as inhibitors of the enzyme |CITS: [18765671]|.; natural substrates
   ids: MetaCyc R217-RXN; BRENDA BS421928
- no enzyme assigned: 2-Oxosuberate <=> 7-Oxoheptanoic acid + CO2
   note: enzyme not yet characterized; natural substrates
   ids: KEGG R08328; MetaCyc R224-RXN
- no enzyme assigned;  (EC 2.7.1): 7-Mercaptoheptanoylthreonine + ATP <=> Coenzyme B + ADP
   note: enzyme not yet characterized; natural substrates
   ids: KEGG R08217; MetaCyc R227-RXN
Gene names in square brackets are Swiss-Prot proteins with that EC number.

Pathway: coenzyme B biosynthesis (MetaCyc pathway; reactions matched in BKMS-react)